# Gedatolisib (USAN/INN)
KEGG drug D10635

## Properties
  Formula: C32H41N9O4
  Exact mass: 615.3282
  Mol weight: 615.73

## Efficacy
  Antineoplastic, Phosphatidylinositol 3-kinase inhibitor

## Targets
  PIK3C
  MTOR

## Pathways of the targets
  PI3K-Akt signaling pathway (hsa04151)
  Pathways in cancer (hsa05200)

## Class
  Antineoplastic
  DG03139  PI3K inhibitor

## Classification
  Drug groups > Antineoplastic > DG03139  PI3K inhibitor
  Target-based classification of drugs > Protein kinases > Serine/threonine kinases > Other > MTOR
  Target-based classification of drugs > Enzymes > Transferases (EC2) > Phosphotransferase > PIK3C

## Cross-references
  CAS: 1197160-78-3
  PubChem: 254741596
  PDB-CCD: VL1[PDBj]
